Causal activity model. Organism: Homo sapiens.

1. G protein-coupled receptor kinase activity, enabled by GRK1 [direct assay: PMID 15946941]
   input: OPN1MW [GO_REF:0000024]
   occurs in: photoreceptor outer segment (part of retinal cone cell) [PMID 12601058]
   part of: negative regulation of opsin-mediated signaling pathway (part of desensitization of G protein-coupled receptor signaling pathway (part of photoresponse recovery)) [PMID 12601058]
   provides input for step 2 (ARR3 protein sequestering activity) [sequence similarity: GO_REF:0000024]

2. protein sequestering activity, enabled by ARR3 [sequence similarity: GO_REF:0000024]
   input: OPN1MW [GO_REF:0000024]
   occurs in: photoreceptor outer segment (part of retinal cone cell) [GO_REF:0000024]
   part of: negative regulation of opsin-mediated signaling pathway (part of desensitization of G protein-coupled receptor signaling pathway (part of photoresponse recovery)) [PMID 37268727]
   directly negatively regulates (-) step 3 (OPN1MW G protein-coupled photoreceptor activity) [sequence similarity: GO_REF:0000024]

3. G protein-coupled photoreceptor activity, enabled by OPN1MW [direct assay: PMID 15773913]
   input: GNAT2 [GO_REF:0000024]
   occurs in: cone photoreceptor disc membrane (part of retinal cone cell) [PMID 20579627]
   part of: transducin-mediated opsin signaling pathway (part of absorption of visible light (part of visual perception)) [PMID 15773913]

Gene products: ARR3, GNAT2, GRK1, OPN1MW

Model: Deactivation of photoactivated M opsin (OPN1MW) by rhodopsin kinase GRK1 and C-arrestin (ARR3) in cone photoreceptors (Human)